Organism: Homo sapiens
Assembly: Heterohexamer

Components:
1. IL6 (Interleukin-6, UniProt P05231), 2 copies
2. IL6R processed chain (Interleukin-6 receptor subunit alpha, UniProt P08887-PRO_0000450730), 2 copies
3. IL6ST (Interleukin-6 receptor subunit beta, UniProt P40189-2), 2 copies

Disease: Cancer [MONDO:0004992]: A tumor composed of atypical neoplastic, often pleomorphic cells that invade other tissues. Malignant neoplasms often metastasize to distant anatomic sites and may recur after excision. Several solid tumours and hematologic malignancies have been linked to the activation of JAK/STAT signalling.
Reactome: R-HSA-1067674
Evidence: biological system reconstruction evidence based on inference from background scientific knowledge used in manual assertion (ECO:0005547)
References: PMID 37069261, PMID 30279168

Complex: Interleukin-6 sIL6R-sIL6ST buffering receptor-ligand complex
Complex Portal accession: CPX-8969
Also called: IL-6 trans-buffering complex; IL-6-receptor complex; IL-6-sIL-6RA-sgp130 complex; CDF-CD126-CD130 complex; BSF-2-sgp80-sgp130 complex; IL-6-sgp80-sgp130 complex; IL-6-CD126-CD130 receptor complex

Symmetrical 2:2:2 complex formed on the binding of interleukin-6 (IL6) to the IL6 specific alpha receptor (IL6R) and the signal transducing component, IL6ST (glycoprotein 130, gp130). IL6 binds to IL6R with low affinity but the IL6:IL6R dimer binds to IL6ST with high affinity resulting in trimer formation. A hexameric complex is formed upon the interaction between IL6 of one trimer and the D1 domain on site-3 of IL6ST of the other trimer. IL6R exists in soluble (sIL6R) and membrane bound (mIL6R) forms, and complex formation results in the induction of either a pro-inflammatory trans-signalling pathway (CPX-8967), or a classical anti-inflammatory signalling cascade (CPX-623) leading to protective and regenerative outcomes, respectively. IL6ST also exists in both soluble (sIL6ST) and membrane bounds forms, but unlike sIL6R, sIL6ST antagonizes IL6 induced signalling. sIL6ST together with sIL6R constitute a buffer system, where the presence of excess sIL6R favours trans-signalling, but an excess of sIL6ST, blocks IL6 induced signalling. Ligand-receptor assembly results in the formation of the complete complex, inducing the transphosphorylation of IL6ST-associated JAK1/2 and TYK2 molecules as well as phosphorylation of the cytoplasmic tails of the IL6ST receptor. Phosphorylated STAT3 dissociates from the receptors, dimerize and translocate into the nucleus where they induce the transcription of IL6 target genes. IL6 is a pleiotropic cytokine involved in regulating inflammatory responses as well as co-ordinating developmental, metabolic and neuronal processes. Plays an essential role in B-cell differentiation and modulation of acute-phase responses. Involved in lymphocyte and monocyte differentiation. Acts on B-cells, T-cells, hepatocytes, hematopoietic progenitor cells and cells of the CNS. Dysregulation of the IL6 signalling pathway and in particular JAK1/STAT3 activity is associated with diseases such as Rheumatoid arthritis (RA), inflammatory bowel disease (IBD), and various cancers. The IL6/JAK/STAT3 signalling pathway is aberrantly overactive in patients with chronic inflammatory conditions and in those with haematopoietic malignancies or solid tumours, and targeting components of the IL6/JAK/STAT3 pathway has been shown to inhibit growth of tumour cells and relieve immunosuppression in the tumour microenvironment.

Properties: IL6 is composed of four-helical bundles linked by loops formed by a disulphide bond and an additional mini-helix. The four helices are arranged in an up-up-down-down fashion such that helices A and B run in the same direction and are linked by a long loop while C and D run in the opposite direction and are linked by a short loop. IL6 contains three binding sites, with site-1 responsible for IL6R binding, site-2 for the first IL6ST molecule and site-3, the second IL6ST molecule. Catalytic activity resides with five tyrosine residues (Tyr-759, Tyr-767, Tyr-814, Tyr-905, and Tyr-915) on the cytoplasmic tail of IL6ST. Phosphorylated IL6ST serves as a docking site for STAT1 and STAT3 that are in turn phosphorylated by the JAKs at Tyr-701 and Tyr-705, respectively.

Gene Ontology: protein tyrosine kinase activity (GO:0004713); transmembrane receptor protein tyrosine kinase activity (GO:0004714); interleukin-6 receptor activity (GO:0004915); interleukin-6 receptor complex (GO:0005896); interleukin-6-mediated signaling pathway (GO:0070102)